Curated chemical-gene interactions, Comparative Toxicogenomics Database
Organism: Drosophila melanogaster

Interactions in context:
- CYCE protein results in decreased susceptibility to the compound (PMID 17517339)
- STG protein results in decreased susceptibility to the compound (PMID 17517339)

Compound: azadirachtin (MeSH C010329)
